Solute carrier family 22 member 2 (gene SLC22A2, UniProt Q9R0W2, HMDBP13352); also called Organic cation transporter 2, rOCT2

Organism: Rattus norvegicus
Specific function: Mediates tubular uptake of organic compounds from circulation. Mediates the influx of agmatine, serotonin, choline, ranitidine, histamine, creatinine, amantadine, memantine, acriflavine, 4-[4-(dimethylamino)-styryl]-N-methylpyridinium ASP and amiloride (By similarity). Mediates the influx of adrenaline, noradrenaline (norepinephrine), dopamine, cimetidine, famotidine, metformin, N-1-methylnicotinamide (NMN), 1-methyl-4-phenylpyridinium (MPP), tetraethylammonium (TEA), oxaliplatin and cisplatin. Cisplatin may develop a nephrotoxic action. Transport of creatinine is inhibited by fluoroquinolones such as DX-619 and LVFX. This transporter is a major determinant of the anticancer activity of oxaliplatin and may contribute to antitumor specificity.
Domains: Sugar_tr (PF00083)

Associated metabolites:
Dimethylamino

Pathways:
Choline metabolism in cancer (map05231)

Gene Ontology:
Biological process: histamine uptake; amine transport; neurotransmitter transport; export across plasma membrane; xenobiotic transport across blood-brain barrier; toxin transport; amino acid import across plasma membrane; choline transport; dopamine uptake; histamine transport; serotonin uptake; L-alpha-amino acid transmembrane transport; L-arginine import across plasma membrane; norepinephrine uptake; organic cation transport; quaternary ammonium group transport; xenobiotic transport; cation transport; activation of cysteine-type endopeptidase activity involved in apoptotic process; positive regulation of gene expression
Cellular component: integral to plasma membrane; basolateral plasma membrane; presynapse; apical plasma membrane; plasma membrane
Molecular function: organic cation transmembrane transporter activity; steroid binding; amine transmembrane transporter activity; choline transmembrane transporter activity; xenobiotic transporter activity; efflux transmembrane transporter activity; toxin transporter activity; neurotransmitter transporter activity; L-amino acid transmembrane transporter activity; L-arginine transmembrane transporter activity; monoamine transmembrane transporter activity; pyrimidine nucleoside transmembrane transporter activity; quaternary ammonium group transmembrane transporter activity

References:
PMID 9260930, PMID 16272756, PMID 16006492, PMID 17582384, PMID 10385678, PMID 9812985, PMID 8702418, PMID 10812069, PMID 11083459, PMID 16242669, PMID 17567940, PMID 18180268